Organism: Mus musculus

Receptors in cell-cell communication lists:
- Gabra1 (Gamma-aminobutyric acid receptor subunit alpha-1): listed by MEBOCOST; metabolite receptor
- Gabra2 (Gamma-aminobutyric acid receptor subunit alpha-2): listed by MEBOCOST; metabolite receptor
- Gabra3 (Gamma-aminobutyric acid receptor subunit alpha-3): listed by MEBOCOST; metabolite receptor
- Gabra4 (Gamma-aminobutyric acid receptor subunit alpha-4): listed by MEBOCOST; metabolite receptor
- Gabra5 (Gamma-aminobutyric acid receptor subunit alpha-5): listed by MEBOCOST; metabolite receptor
- Gabra6 (Gamma-aminobutyric acid receptor subunit alpha-6): listed by MEBOCOST; metabolite receptor

Ligand: Tetrahydrodeoxycorticosterone